MNXR160631: reaction in the MetaNetX namespace

Reaction: P-hydroxybenzoic acid derivative I + S-adenosyl-L-homocysteine = Rhamnose-benzoic acid + S-adenosyl-L-methionine
Not balanced or not checked.
Compounds:
- P-hydroxybenzoic acid derivative I (MNXM1093962; biggM:phbz1)
- S-adenosyl-L-homocysteine (MNXM1102167; chebi:57856), C14H20N6O5S, charge 0, SMILES NC1=NC=NC2=C1N=CN2[C@@H]1O[C@H](CSCC[C@H]([NH3+])C(=O)[O-])[C@@H](O)[C@H]1O
- Rhamnose-benzoic acid (MNXM1094091; biggM:rbzn)
- S-adenosyl-L-methionine (MNXM1363767; chebi:59789), C15H23N6O5S, charge 1, SMILES C[S+](CC[C@H]([NH3+])C(=O)[O-])C[C@H]1O[C@@H](N2C=NC3=C2N=CN=C3N)[C@H](O)[C@@H]1O

The same reaction in each source database:
- BiGG PHBADB: S-Adenosyl-L-homocysteine + P-hydroxybenzoic acid derivative I = S-Adenosyl-L-methionine + Rhamnose-benzoic acid
